TNFRSF1B (Homo sapiens): relations recorded in Comparative Toxicogenomics Database
This database curates links between chemicals and genes. Its gene-to-gene pairs are inferred by rule, often only because both genes are linked to the same chemical, so the cited papers may not show a direct effect.

TNFRSF1B has its expression controlled by FOXO3; NFKBIA [PMID 10072544]; PPARA [PMID 19710929]; TNF [PMID 16173061, 20446767].
TNFRSF1B is affected by (1->3)-beta-D-glucan [PMID 10072544]; 1-naphthyl isothiocyanate [PMID 27344345]; 17beta-estradiol [PMID 20660070]; 2,3,7,8-tetrachlorodibenzodioxine [PMID 20702594, 22298810]; 4,4'-sulfonyldiphenol [PMID 33312107]; 4-tert-butylphenol [PMID 15816839]; 5-aza-2'-deoxycytidine [PMID 19117987, 23300844]; Aloe emodin [PMID 19928967]; Arsenic [PMID 24675094, 25304211]; Arsenic Trioxide [PMID 12243866, 15761015, 19730151, 24345465]; Chitosamine [PMID 18173918]; Glucosamine [PMID 18173918]; N(alpha)-methyl-L-tryptophan [PMID 22595364, 31054353]; N-methyl-4-phenylpyridinium [PMID 24810058]; aflatoxin B1 [PMID 30157460]; alfacalcidol [PMID 15044820]; alpha-naphthoflavone [PMID 34200499]; aripiprazole [PMID 31476115]; aristolochic acid A [PMID 33212167]; asbestos [PMID 22398240]; bathocuproine disulfonic acid [PMID 15477007]; benzo[a]pyrene [PMID 27901495]; benzo[a]pyrene diol epoxide I [PMID 20382639]; benzoates [PMID 29472718]; bis(2-chloroethyl) sulfide.
TNFRSF1B is affected by bisphenol A [PMID 25181051, 33312107]; bisphenol F [PMID 33312107]; cadmium atom [PMID 33559965]; cadmium dichloride [PMID 12634122]; carbon monoxide [PMID 18629312]; cisplatin [PMID 23300844]; curcumin [PMID 17666914]; dichromium trioxide [PMID 12634122]; doxorubicin [PMID 29803840]; ethanol [PMID 26470730, 26733986]; ethylparaben [PMID 37690743]; gefitinib [PMID 16685379]; hopane [PMID 20123637]; hydroquinone [PMID 34200499]; imatinib methanesulfonate [PMID 19208803]; ionomycin [PMID 15477007, 25613284]; lead diacetate [PMID 12634122]; lead(0) [PMID 22142875]; lenalidomide [PMID 15618473]; lipopolysaccharide [PMID 10072544, 19133137, 31059760]; methyl methanesulfonate [PMID 23649840]; nickel atom [PMID 23195993, 24768652, 25583101]; nickel sulfate [PMID 16780908]; nitrogen dioxide [PMID 18629312]; obeticholic acid [PMID 27939613].
TNFRSF1B is affected by osthole [PMID 29319219]; ozone [PMID 31476115]; paracetamol [PMID 12540782, 26690555, 31059760]; paraquat [PMID 36108500]; perfluorodecanoic acid [PMID 32916415]; perfluorononanoic acid [PMID 32588087]; perfluoroundecanoic acid [PMID 32916415]; phorbol 13-acetate 12-myristate [PMID 10072544, 15477007, 25613284]; pirinixic acid [PMID 19710929]; polycyclic arene [PMID 20123637]; prenyl diphosphate [PMID 12932289]; progesterone [PMID 20660070]; pyrrolidine dithiocarbamate [PMID 15477007]; quercetin [PMID 15309432]; quercitrin [PMID 25193878]; sanguinarine [PMID 24345465]; silver molecular entity [PMID 29703973]; sodium arsenite [PMID 12634122, 28589171, 29301061, 31532247]; sodium stibogluconate [PMID 7844400]; streptozocin; sulfur dioxide [PMID 32248990]; temozolomide [PMID 31758290]; thalidomide [PMID 15618473]; uranium atom [PMID 15672453]; valproic acid [PMID 25979313, 28001369, 29154799].
TNFRSF1B is affected by vemurafenib [PMID 27169980]; zoledronic acid [PMID 24714768].